FBXO43 (Homo sapiens): relations recorded in Comparative Toxicogenomics Database
Pathway Commons computed the links between genes from records about chemicals. Many just mean that two genes share a chemical or a treatment in the cited papers.

FBXO43 has its expression controlled by NOG [PMID 27188386]; PPARA [PMID 19710929].
FBXO43 is affected by 17beta-estradiol [PMID 31614463, 32622090]; 2,3,7,8-tetrachlorodibenzodioxine [PMID 22574217]; N(alpha)-methyl-L-tryptophan [PMID 31054353]; N-Nitrosopyrrolidine [PMID 32234424]; O-methyleugenol [PMID 32234424]; aflatoxin B1 [PMID 32234424]; all-trans-retinoic acid [PMID 33167477]; belinostat [PMID 26272509, 27188386]; benzo[a]pyrene [PMID 27901495]; butanal [PMID 26079696]; cadmium atom [PMID 24376830]; cyclosporin A [PMID 20106945]; dorsomorphin [PMID 27188386]; ethylparaben [PMID 37690743]; leflunomide [PMID 28988120]; paracetamol [PMID 22230336, 33387578]; pirinixic acid [PMID 19710929]; propanal [PMID 26079696]; sodium arsenite [PMID 29301061, 34032870]; trichostatin A [PMID 24935251]; valproic acid [PMID 17963808, 24935251, 25979313].